A KEGG module

[Reaction steps]
(1) GTP => Formamidopyrimidine nucleoside triphosphate. GTP + H2O <=> Formamidopyrimidine nucleoside triphosphate (R00428, EC 3.5.4.16); catalysed by GTP cyclohydrolase IA (GCH1, folE, K01495). Genes: human GCH1; budding yeast FOL2; Arabidopsis AT3G07270; E. coli folE.
(2) Formamidopyrimidine nucleoside triphosphate => 2,5-Diaminopyrimidine nucleoside triphosphate. Formamidopyrimidine nucleoside triphosphate + H2O <=> 2,5-Diaminopyrimidine nucleoside triphosphate + Formate (R05046, EC 3.5.4.16); catalysed by GTP cyclohydrolase IA (GCH1, folE, K01495). Genes: human GCH1; budding yeast FOL2; Arabidopsis AT3G07270; E. coli folE.
(3) 2,5-Diaminopyrimidine nucleoside triphosphate => 2,5-Diamino-6-(5'-triphosphoryl-3',4'-trihydroxy-2'-oxopentyl)-amino-4-oxopyrimidine. 2,5-Diaminopyrimidine nucleoside triphosphate <=> 2,5-Diamino-6-(5'-triphosphoryl-3',4'-trihydroxy-2'-oxopentyl)-amino-4-oxopyrimidine (R05048, EC 3.5.4.16); catalysed by GTP cyclohydrolase IA (GCH1, folE, K01495). Genes: human GCH1; budding yeast FOL2; Arabidopsis AT3G07270; E. coli folE.
(4) 2,5-Diamino-6-(5'-triphosphoryl-3',4'-trihydroxy-2'-oxopentyl)-amino-4-oxopyrimidine => 7,8-Dihydroneopterin 3'-triphosphate. 7,8-Dihydroneopterin 3'-triphosphate + H2O <=> 2,5-Diamino-6-(5'-triphosphoryl-3',4'-trihydroxy-2'-oxopentyl)-amino-4-oxopyrimidine (R04639, EC 3.5.4.16); catalysed by GTP cyclohydrolase IA (GCH1, folE, K01495). Genes: human GCH1; budding yeast FOL2; Arabidopsis AT3G07270; E. coli folE.
(5) 7,8-Dihydroneopterin 3'-triphosphate => 6-(Hydroxymethyl)-7,8-dihydropterin. 7,8-Dihydroneopterin 3'-triphosphate <=> 6-(Hydroxymethyl)-7,8-dihydropterin + Glycolaldehyde triphosphate (R11719, EC 4.1.2.60); catalysed by dihydroneopterin triphosphate aldolase (PTPS-III) / 6-pyruvoyltetrahydropterin synthase (PTPS, K22101).
(6) 6-(Hydroxymethyl)-7,8-dihydropterin => 6-Hydroxymethyl-7,8-dihydropterin diphosphate. ATP + 6-(Hydroxymethyl)-7,8-dihydropterin <=> AMP + 6-Hydroxymethyl-7,8-dihydropterin diphosphate (R03503, EC 2.7.6.3); catalysed by 2-amino-4-hydroxy-6-hydroxymethyldihydropteridine diphosphokinase / dihydropteroate synthase (folKP, K13941). Genes: Arabidopsis AT1G69190, AT4G30000.
(7) 6-Hydroxymethyl-7,8-dihydropterin diphosphate => Dihydropteroate. 6-Hydroxymethyl-7,8-dihydropterin diphosphate + 4-Aminobenzoate <=> Diphosphate + Dihydropteroate (R03067, EC 2.5.1.15); catalysed by 2-amino-4-hydroxy-6-hydroxymethyldihydropteridine diphosphokinase / dihydropteroate synthase (folKP, K13941). Genes: Arabidopsis AT1G69190, AT4G30000.
- Alternative to steps 6-7: 6-(Hydroxymethyl)-7,8-dihydropterin => Dihydropteroate. 6-(Hydroxymethyl)-7,8-dihydropterin + 4-Aminobenzoate <=> Dihydropteroate + H2O (R03066, EC 2.5.1.15); catalysed by 2-amino-4-hydroxy-6-hydroxymethyldihydropteridine diphosphokinase / dihydropteroate synthase (folKP, K13941). Genes: Arabidopsis AT1G69190, AT4G30000.
(8) Dihydropteroate => Dihydrofolate. ATP + Dihydropteroate + L-Glutamate <=> ADP + Orthophosphate + Dihydrofolate (R02237, EC 6.3.2.12, 6.3.2.17); catalysed by dihydrofolate synthase / folylpolyglutamate synthase (folC, K11754). Genes: E. coli folC.
(9) Dihydrofolate => Tetrahydrofolate. Tetrahydrofolate + NAD+ <=> Dihydrofolate + NADH + H+ (R00936, EC 1.5.1.3); catalysed by dihydrofolate reductase / thymidylate synthase (DHFR-TS, K13998). Genes: Arabidopsis THY-1, AT2G21550, THY-2. Alternatively: Tetrahydrofolate + NADP+ <=> Dihydrofolate + NADPH + H+ (R00939, EC 1.5.1.3); catalysed by dihydrofolate reductase / thymidylate synthase (DHFR-TS, K13998). Genes: Arabidopsis THY-1, AT2G21550, THY-2.

[Required orthologs, block by block]
(1) GTP cyclohydrolase IA (GCH1, folE, K01495)
(2) dihydroneopterin triphosphate aldolase (PTPS-III) / 6-pyruvoyltetrahydropterin synthase (PTPS, K22101)
(3) 2-amino-4-hydroxy-6-hydroxymethyldihydropteridine diphosphokinase / dihydropteroate synthase (folKP, K13941)
(4) dihydrofolate synthase / folylpolyglutamate synthase (folC, K11754)
(5) dihydrofolate reductase / thymidylate synthase (DHFR-TS, K13998)

[Logical definition]
K01495 K22101 K13941 K11754 K13998

This module is Tetrahydrofolate biosynthesis, mediated by PTPS, GTP => THF.
KEGG module M00841
Class: Pathway modules > Metabolism of cofactors and vitamins > Cofactor and vitamin metabolism

[Pathways]
- Folate biosynthesis (map00790)
- Metabolic pathways (map01100)
- Biosynthesis of cofactors (map01240)

[References]
- Dittrich S et al. An atypical orthologue of 6-pyruvoyltetrahydropterin synthase can provide the missing link in the folate biosynthesis pathway of malaria parasites. Mol Microbiol 67:609-18 (2008) doi:10.1111/j.1365-2958.2007.06073.x
